EC 3.5.4.9: methenyltetrahydrofolate cyclohydrolase (BRENDA) (part 1 of 3)
Reaction: 5,10-methenyltetrahydrofolate + H2O = 10-formyltetrahydrofolate
Class: Hydrolases > Acting on carbon-nitrogen bonds, other than peptide bonds > In cyclic amidines
Synonyms: More, 5,10-Methenyltetrahydrofolate synthetase, Citrovorum factor cyclodehydrase, cyclohydrolase, formyl-methenyl-methylenetetrahydrofolate synthetase (combined), 5,10-methenyl-H4folate cyclohydrolase, 5,10-CH+-H4PteGlu cyclohydrolase, CHF4CH, mosquito cyclohydrolase, methenyl-THF cyclohydrolase, methenylH4F cyclohydrolase, bifunctional methylenetetrahydrofolate dehydrogenase-methenyltetrahydrofolate cyclohydrolase, methyleneH4folate cyclohydrolase, methenyltetrahydrofolate dehydrogenase/cyclohydrolase, 5,10-CH=H4 folate synthetase, 5,10-methenyltetrahydrofolate cyclohydrolase, MTHFD1, methylenetetrahydrofolate dehydrogenase/methenyltetrahydrofolate cyclohydrolase/formyltetrahydrofolate synthetase, 5,10-methylenetetrahydrofolate dehydrogenase/cyclohydrolase, MTHFDC, DHCH1, methylenetetrahydrofolate dehydrogenase-methenyltetrahydrofolate cyclohydrolase-formyltetrahydrofolate synthetase, methylene tetrahydrofolate dehydrogenase/cyclohydrolase, 5,10-methenyltetrahydrofolate cyclohydrolase/5,10-methylene tetrahydrofolate dehydrogenase, dehydrogenasse-cyclohydrolase-synthetase, ADE3, MIS1, MTHFD2, NAD-dependent methylenetetrahydrofolate dehydrogenase-cyclohydrolase, methenyltetrahydrofolate cyclohydrolase, methylene-tetrahydrofolate dehydrogenase/cyclohydrolase, DHCH 1, DHCH 2, methenyl-tetrahydrofolate cyclohydrolase, 5,10-methenyl-THF cyclohydrolase, methylenetetrahydrofolate dehydrogenase/cyclohydrolase, N5,N10-methylenetetrahydrofolate dehydrogenase/cyclohydrolase, N5,N10-methylenetetrahydrofolate dehydrogenase/N5,N10-methenyltetrahydrofolate cyclohydrolase, DHCH, MTHFD2L, FolD, bifunctional N5,N10-methylene-H4F dehydrogenase/N5,N10-methenyl-H4F cyclohydrolase, methenyl-H4F cyclohydrolase, CH+-THF cyclohydrolase, N5,N10-methylenetetrahydrofolate dehydrogenase-cyclohydrolase, methylenetetrahydrofolate dehydrogenase/methenyltetrahydrofolate cyclohydrolase, FchA, 5,10-CH+-THF cyclohydrolase
BRENDA pathways: histidine metabolism; reductive acetyl coenzyme A pathway; tetrahydrofolate metabolism
KEGG pathways: Microbial metabolism in diverse environments; One carbon pool by folate
MetaCyc pathways: L-histidine degradation III; folate transformations I; folate transformations II (plants); folate transformations III (E. coli); formaldehyde oxidation VII (THF pathway); formate assimilation into 5,10-methylenetetrahydrofolate; purine nucleobases degradation I (anaerobic); purine nucleobases degradation II (anaerobic); reductive acetyl coenzyme A pathway I (homoacetogenic bacteria); reductive glycine pathway of autotrophic CO2 fixation; tetrahydrofolate salvage from 5,10-methenyltetrahydrofolate

Protein:
- [Butyribacterium] methylotrophicum, Escherichia coli, Clostridium aceticum, Clostridium formicaceticum, Moorella thermoacetica, Gottschalkia acidurici, Lactuca sativa, Clostridium cylindrosporum, Ovis aries, Spodoptera frugiperda, Spodoptera frugiperda Sf9, Saccharomyces cerevisiae, Sus scrofa, Drosophila melanogaster, Salmonella enterica subsp. enterica serovar Typhimurium, Homo sapiens, Rattus norvegicus, Mus musculus, Thermoplasma acidophilum DSM 1728, Leishmania major, Leishmania infantum [Kerby 1987, Ljungdahl 1986, Clark 1982a, Clark 1982b, Suzuki 1973, Tabor 1959, Schnell 1956, D'Ari 1991, Tremblay 1992, Pelletier 1994, Kirk 1995, Pawelek 1996, Cheung 1997, Shen 1999, Schmidt 2000, Baggott 2003, Kim 2008, Murta 2009, Pike 2010, Vickers 2009, Kruszyna 2010, Shin 2014]
- AM1, aerobic methylotrophic proteobacterium, monofunctional enzyme; Methylorubrum extorquens [Pomper 1999]
- ATCC 11299; Pseudomonas fluorescens [Tabor 1959]
- ATCC 23439, monofunctional enzyme; Clostridium formicaceticum [Ljungdahl 1986, Clark 1982b, Pawelek 1996]
- Ehrlich ascites cells; Mus musculus [Pawelek 1998]
- Ehrlich ascites cells; mouse, bifunctional mitochondrial enzyme; Mus musculus [D'Ari 1991]
- L. cv. Homesteader; Pisum sativum [Cossins 1993]
- asparagus; Asparagus officinalis [Suzuki 1973]
- barley; Hordeum vulgare [Kirk 1995]
- bean; Vicia faba [Kirk 1995]
- beef; Bos taurus [Jaffe 1980, Tan 1977, Suzuki 1973, Tabor 1959]
- bifunctional domain of trifunctional methylenetetrahydrofolate dehydrogenase/methenyltetrahydrofolate cyclohydrolase/formyltetrahydrofolate synthetase; Homo sapiens [Pelletier 1994]
- bifunctional enzyme; Acetobacterium woodii, Moorella thermoacetica, Moorella thermoautotrophica, Escherichia coli, Escherichia coli BE, Pisum sativum, Drosophila melanogaster [Ljungdahl 1986, Clark 1982a, Clark 1982b, D'Ari 1991, Kirk 1995, Pawelek 1996, Cheung 1997]
- bifunctional enzyme; DSM 1974; Moorella thermoautotrophica [Clark 1982a]
- bifunctional methenyltetrahydrofolate dehydrogenase/cyclohydrolase; Homo sapiens [Pawelek 2000]
- cabbage; Brassica sp. [Suzuki 1973]
- cat; Felis sp. [Tabor 1959]
- chicken, trifunctional enzyme; Gallus gallus [Clark 1982b, D'Ari 1991, Smith 1980]
- corn; Zea mays [Kirk 1995]
- cytoplasmic, mitochondrial; Saccharomyces cerevisiae [Pawelek 1996]
- enokitake fungus; Flammulina velutipes [Suzuki 1973]
- enzyme is unique in mammals; Homo sapiens [Christensen 2008]
- female; Homo sapiens [Konrad 2004, Parle-McDermott 2005]
- guinea-pig; Cavia porcellus [Tabor 1959]
- human, bifunctional mitochondrial enzyme, trifunctional cytoplasmic enzyme; Homo sapiens [Tabor 1959, D'Ari 1991, Xiao-Ming 1992, Pawelek 1996, Pawelek 1998]
- mappe bean; Vigna mungo [Suzuki 1973]
- marine bioluminescent bacterium, bifunctional enzyme; Photobacterium phosphoreum [Pawelek 1996, Pawelek 1998]
- monofunctional enzyme; Clostridium cylindrosporum [Tan 1977]
- mosquito, Liverpool black-eye strain; Aedes aegypti, Aedes aegypti black-eye [Jaffe 1980]
- mouse, bifunctional mitochondrial enzyme; Mus musculus [Tabor 1959, Pawelek 1996]
- onion; Allium sp. [Suzuki 1973]
- parsley; Petroselinum sp. [Suzuki 1973]
- pea, L. var. Alaska; Pisum sativum [Suzuki 1973]
- pig, trifunctional enzyme; Sus scrofa [Paukert 1980, Clark 1982b, Jaffe 1980, Tan 1979, Cohen 1978, Tan 1977, Tabor 1959, D'Ari 1991, Pawelek 1998]
- pigeon; Columba sp. [D'Ari 1991]
- rabbit; Oryctolagus cuniculus [Jaffe 1980, Tan 1979, Suzuki 1973, Tabor 1959, D'Ari 1991]
- rat, trifunctional cytoplasmic enzyme; Rattus norvegicus [Tabor 1959, D'Ari 1991, Tremblay 1992, Pawelek 1996]
- sheep, trifunctional enzyme; Ovis aries [Paukert 1980, Clark 1982b, Jaffe 1980, Cohen 1978, D'Ari 1991]
- shiitake fungus; Lentinula edodes [Suzuki 1973]
- spinach; Spinacia oleracea [Suzuki 1973, Kirk 1995]
- trefoil; Trifolium sp. [Suzuki 1973]
- trifunctional enzyme; Neurospora sp. [Kirk 1995]
- wheat; Triticum aestivum [Kirk 1995]
- yeast, trifunctional enzyme; Saccharomyces cerevisiae [Paukert 1980, Ljungdahl 1986, Clark 1982b, Cohen 1978, D'Ari 1991, Tremblay 1992, Pawelek 1998]
- A0A2X2Y2S3; Clostridium perfringens [Aluri 2016]
- ADE3 (P07245), MIS1 (P09440); Saccharomyces cerevisiae [Christensen 2008]
- folD (P24186); Escherichia coli, Escherichia coli K12 [Sah 2015]
- folD (Q05213); Thermoplasma acidophilum [Lee 2011]
- folD (Q46A53); Methanosarcina barkeri, Methanosarcina barkeri DSM 804 [Buchenau 2004]
- folD (Q9I2U6); Pseudomonas aeruginosa [Eadsforth 2012b]
- LdCL_260008600 (B8Y658), DHCH2 (B8Y659); Leishmania donovani [Vickers 2009]
- MTHFD1 (P11586); Homo sapiens [Schmidt 2000, Sundararajan 2002, Christensen 2009]
- MTHFD2 (P13995); Homo sapiens [Gustafsson 2017, Hitzel 2018]
- MTHFD2 (P13995), MTHFD2L (Q9H903); Homo sapiens [Shin 2017]
- Q4Q9F9; Leishmania major [Eadsforth 2012a]

Reaction and mechanism:
- 5,10-methenyltetrahydrofolate + H2O = 10-formyltetrahydrofolate (In eukaryotes, the enzyme occurs as a trifunctional enzyme that also has methylenetetrahydrofolate dehydrogenase (NADP+), EC 1.5.1.5, and formate-tetrahydrofolate ligase, EC 6.3.4.3, activity. In some prokaryotes, it occurs as a bifunctional enzyme, that also has methylenetetrahydrofolate dehydrogenase (NADP+), EC 1.5.1.5, activity or formiminotetrahydrofolate cyclodeaminase, EC 4.3.1.4, activity, residue Arg173 is critical for binding of NADP+ with Ser197 playing a supporting role, both residues interact with the 2'-phosphate of NADP+); Homo sapiens [Pawelek 2000]
- 5,10-methenyltetrahydrofolate + H2O = 10-formyltetrahydrofolate (catalytic mechanism, Glu100 is responsible for activation of the critical Lys56 for cyclohydrolase catalysis, Asp125 is involved in binding of the 10-formyltetrahydrofolate substrate); Homo sapiens [Sundararajan 2002]

Natural substrates and products:
- MTHFD1 is a trifunctional enzyme that interconverts tetrahydrofolate derivatives for nucleotide synthesis; Homo sapiens [Christensen 2009]
- a bifuncitonal enzyme exhibiting N5,N10-methylenetetrahydrofolate dehydrogenase, EC 1.5.1.5, and N5,N10-methenyltetrahydrofolate cyclohydrolase activities; Leishmania major, Leishmania major Fridlin [Eadsforth 2012a]
- dehydrogenase and cyclohydrogenase activities are contained in the single bifunctional protein DHCH1; Leishmania major [Murta 2009]
- enzyme deficiency by G1958A polymorphism is involved in spontaneous cervical artery dissections; Homo sapiens [Konrad 2004]
- the conversion of formyl- to methylenehydrofolate is rate-limited by the slow conversion by the cyclohydrolase of formyl- to methenyltetrahydrofolate; Homo sapiens [Christensen 2008]
- the determined amount of 5-formyltetrahydrofolate formation in the liver is low, possible role in one-carbon metabolism; Rattus norvegicus [Baggott 2003]
- the enzyme is a bifunctional 5,10-methylenetetrahydrofolate dehydrogenase/cyclohydrolase, cf. EC 1.5.1.5; Thermoplasma acidophilum [Lee 2011]
- the presence of cytoplasmic and mitochondrial isoforms of a trifunctional dehydrogenase-cyclohydrolase-synthetase support a model wherin the mitochondria can produce fromate which can be used by the cytoplasmic enzymes for the synthesis of purins and for methylation reactions; Saccharomyces cerevisiae [Christensen 2008]
- 10-formyltetrahydrofolate <=> 5,10-methenyltetrahydrofolate + H2O; Clostridium formicaceticum, Sus scrofa, Bos taurus, Oryctolagus cuniculus, Aedes aegypti, Aedes aegypti black-eye, Pisum sativum, Homo sapiens [Ljungdahl 1986, Jaffe 1980, Cohen 1978, Suzuki 1973, Pawelek 1998]
- 5,10-methenyl-tetrahydrofolate + H2O <=> 10-formyltetrahydrofolate + H+ (trifunctional enzyme exhibits synthetase, dehydrogenase and cyclohydrolase activities); Saccharomyces cerevisiae [Christensen 2008]
- 5,10-methenyltetrahydrofolate + H2O -> 10-formyltetrahydrofolate; Sus scrofa, Saccharomyces cerevisiae, Ovis aries, Pisum sativum, [Butyribacterium] methylotrophicum, Escherichia coli, Moorella thermoautotrophica, Moorella thermoacetica, Acetobacterium woodii, Clostridium aceticum, Clostridium formicaceticum, Gallus gallus, Gottschalkia acidurici, Oryctolagus cuniculus, Bos taurus, Clostridium cylindrosporum, Asparagus officinalis, Spinacia oleracea, Lactuca sativa, Lentinula edodes, Flammulina velutipes, Brassica sp., Vigna mungo, Trifolium sp., Petroselinum sp., Allium sp., Cavia porcellus, Mus musculus, Homo sapiens, Rattus norvegicus, Pseudomonas fluorescens, Felis sp., Columba sp., Escherichia coli BE, Spodoptera frugiperda, Spodoptera frugiperda Sf9, Vicia faba, Triticum aestivum, Hordeum vulgare, Zea mays, Neurospora sp., Salmonella enterica subsp. enterica serovar Typhimurium, Drosophila melanogaster, Photobacterium phosphoreum, Methylorubrum extorquens, Methylorubrum extorquens ATCC 14718 / DSM 1338 / JCM 2805 / NCIMB 9133 / AM1, Leishmania major, Leishmania infantum, Leishmania donovani, Escherichia coli K12 [Paukert 1980, Cossins 1993, Kerby 1987, Ljungdahl 1986, Clark 1982a, Clark 1982b, Jaffe 1980, Tan 1979, Cohen 1978, Tan 1977, Suzuki 1973, Tabor 1959, Schnell 1956, D'Ari 1991, Tremblay 1992, Xiao-Ming 1992, Pelletier 1994, Kirk 1995, Pawelek 1996, Cheung 1997, Shen 1999, Pomper 1999, Schmidt 2000, Pawelek 1998, Smith 1980]
- 5,10-methenyltetrahydrofolate + H2O -> 10-formyltetrahydrofolate; further papers [Vickers 2009, Kruszyna 2010, Sah 2015]
- 5,10-methenyltetrahydrofolate + H2O <=> 10-formyltetrahydrofolate; Clostridium formicaceticum, Sus scrofa, Bos taurus, Oryctolagus cuniculus, Aedes aegypti, Aedes aegypti black-eye, Pisum sativum, Photobacterium phosphoreum, Leishmania major, Mus musculus, Pseudomonas aeruginosa [Ljungdahl 1986, Jaffe 1980, Cohen 1978, Suzuki 1973, Pawelek 1998, Murta 2009, Pike 2010, Shin 2014, Eadsforth 2012b]
- 5,10-methenyltetrahydrofolate + H2O <=> 10-formyltetrahydrofolate (bifunctional enzyme exhibits dihydrogenase and cyclohydrolase activities); Homo sapiens [Christensen 2008]
- 5,10-methenyltetrahydrofolate + H2O <=> 10-formyltetrahydrofolate (trifunctional enzyme exhibits synthetase, dehydrogenase and cyclohydrolase activities); Homo sapiens [Christensen 2008]
- 5,10-methenyltetrahydrofolate + H2O <=> 10-formyltetrahydrofolate + ? (cyclodehydrolase activity of MTHFD1); Homo sapiens [Christensen 2009]
- N5,N10-methenyltetrahydrofolate + H2O -> N10-formyltetrahydrofolate; Leishmania major, Leishmania major Fridlin [Eadsforth 2012a]

Substrates and products:
- bifunctional enzyme, channeling efficiency; Homo sapiens [Sundararajan 2002]
- tetrahydrofolate binding pocket structure analysis, residues 157-163 form a GXGXXXG motif and interact with the substrate, residues Asn157 and highly conserved Ser159 are important, overview; Thermoplasma acidophilum [Lee 2011]
- the enzyme has a bifunctional DC domain that binds NADP+ and one folate molecule within a single catalytic cleft being part of a trifunctional enzyme, substrate channeling with high efficiency independent of NADP+ substrate binding efficiency; Homo sapiens [Pawelek 2000]
- trifunctional folate enzyme; Homo sapiens [Parle-McDermott 2005]
- (6R,S)-5,10-methenyltetrahydrofolate + H2O -> 10-formyltetrahydrofolate; Clostridium perfringens [Aluri 2016]
- (6R,S)-methenyltetrahydrofolate + H2O -> ?; Homo sapiens [Pelletier 1994, Pawelek 1996]
- (6R,S)-methenyltetrahydrofolate + H2O <=> ?; Photobacterium phosphoreum [Pawelek 1996]
- 10-formyltetrahydrofolate -> 5,10-methenyltetrahydrofolate + H2O (low activity in the liver); Rattus norvegicus [Baggott 2003]
- 5,10-methenyltetrahydrofolate + H2O -> 10-formyltetrahydrofolate; Thermoplasma acidophilum DSM 1728 [Kim 2008]
- 5,10-methenyltetrahydrofolate + H2O -> 10-formyltetrahydrofolate (the bifunctional enzyme also shows N5,N10-methylene-H4F dehydrogenase activity, EC 1.5.1.15); Methanosarcina barkeri, Methanosarcina barkeri DSM 804 [Buchenau 2004]
- 5,10-methenyltetrahydrofolate + H2O <=> 10-formyltetrahydrofolate; Homo sapiens, Rattus norvegicus [Pawelek 1998, Baggott 2003]
- 5,10-methenyltetrahydrofolate + H2O <=> 10-formyltetrahydrofolate (5,10-methenyltetrahydrofolate 5-hydrolase (decyclizing), EC 3.5.4.9, activity of the enzyme); Homo sapiens [Pawelek 2000, Sundararajan 2002]
- 5,10-methenyltetrahydrofolate + H2O <=> 5-formyltetrahydrofolate; Rattus norvegicus [Baggott 2003]
- 5,10-methylenetetrahydrofolate + NADP+ <=> 5,10-methenyltetrahydrofolate + NADPH + H+ (methylenetetrahydrofolate dehydrogenase (NADP+), EC 1.5.1.5, activity of the enzyme); Homo sapiens [Pawelek 2000, Sundararajan 2002]

Cofactors:
- no increase in activity over wild type is seen in extracts from the DHCH2-overexpressors, using either NADP+ or NAD+ as the coenzyme; Leishmania infantum [Vickers 2009]
- preference for NADP+ as a cofactor, rather than NAD+; Thermoplasma acidophilum DSM 1728 [Kim 2008]
- NAD+ (dependent on); Mus musculus [Pike 2010]
- NADP+; Leishmania major, Clostridium perfringens [Murta 2009, Aluri 2016]
- NADP+ (NADP+-dependent enzyme); Leishmania major [Vickers 2009]

Activators (+):
- 2',5'-ADP (analog of NADP+ does not stimulate the reverse cyclohydrolase activity); Homo sapiens [Christensen 2008]
- 2',5'-ADP (micromolar concentrations); Homo sapiens [Pelletier 1994]
- 2',5'-ADP (stimulates the cyclohydrolase reverse reaction, 2'-phosphate is involved); Homo sapiens [Pawelek 2000]
- 2',5'-ADP (the analog of NADP+ stimulates the reverse cyclohydrolase activity by more than 2fold); Homo sapiens [Christensen 2008]
- 5'-ADP (analog of NADP+ does not stimulate the reverse cyclohydrolase activity); Homo sapiens [Christensen 2008]
- phosphate; Homo sapiens, Photobacterium phosphoreum [Pawelek 1996]

Inhibitors (-):
- (2S)-2-[[4-[(6aR)-3-amino-1,9-dioxo-5,6,6a,7-tetrahydro-4H-imidazo[1,5-f]pteridin-8-yl]benzoyl]amino]pentanedioic acid (i.e. LY345899); Homo sapiens [Gustafsson 2017]
- 2',5'-ADP (millimolar concentrations); Homo sapiens [Pelletier 1994]
- 2-[(2-chloro-6-fluorobenzyl)sulfanyl]-6-(trifluoromethyl)pyrimidin-4-ol; Pseudomonas aeruginosa [Eadsforth 2012b]
- 5,6,7,8-tetrahydro-N5,N10-carbonylfolic acid (i.e. LY354899); Leishmania major [Eadsforth 2012a]
- 5-[(4-chlorophenyl)sulfonyl]-6-ethoxypyrimidine-2,4-diamine; Pseudomonas aeruginosa [Eadsforth 2012b]
- 6-benzyl-5-methyl-7-oxo-4,7-dihydropyrazolo[1,5-a]pyrimidine-3-carbonitrile; Pseudomonas aeruginosa [Eadsforth 2012b]
- aminopterin (slightly retards enzyme activity); Pisum sativum [Suzuki 1973]
- Cu2+; Aedes aegypti, Bos taurus [Jaffe 1980]
- di-2'-deoxyadenosine 5',5''-P1,P5,alpha,beta-methylene-delta,epsilon-methylene-pentaphosphate-gamma-borano; Leishmania major [Eadsforth 2012a]
- di-2'-deoxyadenosine 5',5''-P1,P5,alpha,beta-methylene-gamma,delta-methylene-tetraphosphate; Leishmania major [Eadsforth 2012a]
- diadenosine 5',5''-P1,P5,alpha,beta-methylene-delta,epsilon-methylene-pentaphosphate-gamma-borano; Leishmania major [Eadsforth 2012a]
- dihydrofolate; Pisum sativum [Kirk 1995]
- Fe2+; Aedes aegypti, Bos taurus [Jaffe 1980]
- folate (competitive inhibition); Sus scrofa [Cohen 1978]
- folic acid; Pisum sativum [Kirk 1995]
- LY354899 (i.e. 5,6,7,8-tetrahydro-N5,N10-carbonylfolic acid); Pseudomonas aeruginosa [Eadsforth 2012b]
- LY374571 (i.e. (2R)-2-[(4-{[(2,5-diamino-6-hydroxypyrimidin-4-yl)carbamoyl]amino}phenyl)formamido]pentanedioic acid); Pseudomonas aeruginosa [Eadsforth 2012b]
- methotrexate (slightly retards enzyme activity); Pisum sativum [Suzuki 1973]
- Mg2+; Aedes aegypti, Bos taurus [Jaffe 1980]
- N5,N10-carbonyl tetrahydrofolate; Leishmania donovani, Leishmania infantum, Leishmania major [Vickers 2009]
- NADP+; Homo sapiens, Sus scrofa, Pisum sativum [Pelletier 1994, Kirk 1995, Christensen 2008]
- p-chloromercuribenzoate; Aedes aegypti [Jaffe 1980]
- P1,P4-bis(5'-adenosyl)-alpha,beta-gamma,delta-bismethylene-tetraphosphate; Leishmania major [Eadsforth 2012a]
- Pyridine nucleotide; Pisum sativum [Kirk 1995]
- suramin; Aedes aegypti [Jaffe 1980]
- Zn2+; Aedes aegypti, Bos taurus [Jaffe 1980]

Ki:
- 0.009 mM for di-2'-deoxyadenosine 5',5''-P1,P5,alpha,beta-methylene-delta,epsilon-methylene-pentaphosphate-gamma-borano (with NPP1, pH 7.3, 37°C); Leishmania major [Eadsforth 2012a]
- 0.013 mM for P1,P4-bis(5'-adenosyl)-alpha,beta-gamma,delta-bismethylene-tetraphosphate (with NPP1, pH 7.3, 37°C); Leishmania major [Eadsforth 2012a]
- 0.018 mM for 5,6,7,8-tetrahydro-N5,N10-carbonylfolic acid (, pH 7.3, 37°C); Leishmania major [Eadsforth 2012a]
- 0.02 mM for diadenosine 5',5''-P1,P5,alpha,beta-methylene-delta,epsilon-methylene-pentaphosphate-gamma-borano (with NPP1, pH 7.3, 37°C); Leishmania major [Eadsforth 2012a]
- 0.051 mM for di-2'-deoxyadenosine 5',5''-P1,P5,alpha,beta-methylene-gamma,delta-methylene-tetraphosphate (with NPP1, pH 7.3, 37°C); Leishmania major [Eadsforth 2012a]

IC50:
- 0.00003 mM for LY374571 (at pH 7.9 and 22°C); Pseudomonas aeruginosa [Eadsforth 2012b]
- 0.0009 mM for 5-[(4-chlorophenyl)sulfonyl]-6-ethoxypyrimidine-2,4-diamine (at pH 7.9 and 22°C); Pseudomonas aeruginosa [Eadsforth 2012b]
- 0.0025 mM for 2-[(2-chloro-6-fluorobenzyl)sulfanyl]-6-(trifluoromethyl)pyrimidin-4-ol (at pH 7.9 and 22°C); Pseudomonas aeruginosa [Eadsforth 2012b]
- 0.0038 mM for 6-benzyl-5-methyl-7-oxo-4,7-dihydropyrazolo[1,5-a]pyrimidine-3-carbonitrile (at pH 7.9 and 22°C); Pseudomonas aeruginosa [Eadsforth 2012b]
- 0.013 mM for di-2'-deoxyadenosine 5',5''-P1,P5,alpha,beta-methylene-delta,epsilon-methylene-pentaphosphate-gamma-borano (with NPP1, pH 7.3, 37°C); Leishmania major [Eadsforth 2012a]
- 0.033 mM for P1,P4-bis(5'-adenosyl)-alpha,beta-gamma,delta-bismethylene-tetraphosphate (with NPP1, pH 7.3, 37°C); Leishmania major [Eadsforth 2012a]
- 0.05 mM for di-2'-deoxyadenosine 5',5''-P1,P5,alpha,beta-methylene-gamma,delta-methylene-tetraphosphate (with NPP1, pH 7.3, 37°C); Leishmania major [Eadsforth 2012a]
- 0.063 mM for diadenosine 5',5''-P1,P5,alpha,beta-methylene-delta,epsilon-methylene-pentaphosphate-gamma-borano (with NPP1, pH 7.3, 37°C); Leishmania major [Eadsforth 2012a]

References:
[Paukert 1980] Paukert, J.L.; Rabinowitz, J.C. Formyl-methenyl-methylenetetrahydrofolate synthetase (combined): a multifunctional protein in eukaryotic folate metabolism (1980), Methods Enzymol., 66, 616-626.
[Cossins 1993] Cossins, E.A.; Kirk, C.D.; Imeson, H.C.; Zheng, L.l. Enzymes for synthesis of 10-formyltetrahydrofolate in plants. Characterization of a monofunctional 10-formyltetrahydrofolate synthetase and copurification of 5,10-methylenetetrahydrofolate dehydrogenase and 5,10-methenyltetrahydrofolate cyclohydrolase activities (1993), Adv. Exp. Med. Biol., 338, 707-710.
[Kerby 1987] Kerby, R.; Zeikus, J.G. Catabolic enzymes of the acetogen Butyribacterium methylotrophicum grown on single-carbon substrates (1987), J. Bacteriol., 169, 5605-5609.
[Ljungdahl 1986] Ljungdahl, L.G.; Clark, J.E. Purification of 5,10-methenyltetrahydrofolate cyclohydrolase from Clostridium formicoaceticum (1986), Methods Enzymol., 122, 385-391.
[Clark 1982a] Clark, J.E.; Ragsdale, S.W.; Ljungdahl, L.G.; Wiegel, J. Levels of enzymes involved in the synthesis of acetate from CO2 in Clostridium thermoautotrophicum (1982), J. Bacteriol., 151, 507-509.
[Clark 1982b] Clark, J.E.; Ljungdahl, L.G. Purification and properties of 5,10-methenyltetrahydrofolate cyclohydrolase from Clostridium formicoaceticum (1982), J. Biol. Chem., 257, 3833-3836.
[Jaffe 1980] Jaffe, J.J.; Chrin, L.R.; Smith, R.B. 5,10-Methenyltetrahydrofolate cyclohydrolase and 5-formyltetrahydrofolate cyclodehydrase in Aedes aegypti (1980), Comp. Biochem. Physiol. B, 66, 597-600.
[Tan 1979] Tan, L.U.L.; MacKenzie, R.E. Methylenetetrahydrofolate dehydrogenase-methenyltetrahydrofolate cyclohydrolase-formyltetrahydrofolate synthetase from porcine liver. Location of the activities in two domains of the multifunctional polypeptide (1979), Can. J. Biochem., 57, 806-812.
[Cohen 1978] Cohen, L.; MacKenzie, R.E. Methylenetetrahydrofolate dehydrogenase-methenyltetrahydrofolate cyclohydrolase-formyltetrahydrofolate synthetase from porcine liver. Interaction between the dehydrogenase and cyclohydrolase activities of the multifunctional enzyme (1978), Biochim. Biophys. Acta, 522, 311-317.
[Tan 1977] Tan, L.U.L.; Drury, E.J.; MacKenzie, R.E. Methylenetetrahydrofolate dehydrogenase-methenyltetrahydrofolate cyclohydrolase-formyltetrahydrofolate synthetase. A multifunctional protein from porcine liver (1977), J. Biol. Chem., 252, 1117-1122.
[Suzuki 1973] Suzuki, N.; Iwai, K. The occurrence and properties of methenyltetrahydrofolate cyclohydrolase in plants (1973), Plant Cell Physiol., 14, 319-327.
[Tabor 1959] Tabor, H.; Wyngarden, L. The enzymatic formation of formiminotetrahydrofolic acid, 5,10-methenyltetrahydrofolic acid, and 10-formyltetrahydrofolic acid in the metabolism of formiminoglutamic acid (1959), J. Biol. Chem., 234, 1830-1846.
[Schnell 1956] Schnell, E.; Rochow, E.G. The enzymatic synthesis of N10-formyltetrahydrofolic acid and its role in ATP formation during formiminoglycine degradation (1956), J. Am. Chem. Soc., 78, 4176-4178.
[D'Ari 1991] D'Ari, L.; Rabinowitz, J.C. Purification, characterization, cloning, and amino acid sequence of the bifunctional enzyme 5,10-methylenetetrahydrofolate dehydrogenase/5,10-methenyltetrahydrofolate cyclohydrolase from Escherichia coli (1991), J. Biol. Chem., 266, 23953-23958.
[Tremblay 1992] Tremblay, G.B.; Mejia, N.R.; MacKenzie, R.E. The NADP-dependent methylenetetrahydrofolate dehydrogenase-methenyltetrahydrofolate cyclohydrolase-formyltetrahydrofolate synthetase is not expressed in Spodoptera frugiperda cells (1992), J. Biol. Chem., 267, 8281-8285.
[Xiao-Ming 1992] Xiao-Ming, Y.; MacKenzie, R.E. Expression of human NAD-dependent methylenetetrahydrofolate dehydrogenase-methenyltetrahydrofolate cyclohydrolase in Escherichia coli: Purification and partial characterization (1992), Protein Expr. Purif., 3, 256-262.
[Pelletier 1994] Pelletier, J.N.; MacKenzie, R.E. Binding to the 2',5'-ADP subsite stimulates cyclohydrolase activity of human NADP+-dependent methylenetetrahydrofolate dehydrogenase/cyclohydrolase (1994), Biochemistry, 33, 1900-1906.
[Kirk 1995] Kirk, C.D.; Chen, L.; Imeson, H.C.; Cossins, E.A. A 5,10-methylenetetrahydrofolate dehydrogenase: 5,10-methenyltetrahydrofolate cyclohydrolase protein from Pisum sativum (1995), Phytochemistry, 39, 1309-1317.
[Pawelek 1996] Pawelek, P.D.; MacKenzie, R.E. Methylenetetrahydrofolate dehydrogenase-cyclohydrolase from Photobacterium phosphoreum shares properties with a mammalian mitochondrial homologue (1996), Biochim. Biophys. Acta, 1296, 47-54.
[Cheung 1997] Cheung, E.; D'Ari, L.; Rabinowitz, J.C.; Dyer, D.H.; Huang, J.Y.; Stoddard, B.L. Purification, crystallization, and preliminary X-ray studies of a bifunctional 5,10-methenyl/methylene tetrahydrofolate cyclohydrolase/dehydrogenase from Escherichia coli (1997), Proteins, 27, 322-324.
[Shen 1999] Shen, B.W.; Dyer, D.H.; Huang, J.Y.; D'Ari, L.; Rabinowitz, J.; Stoddard, B.L. The crystal structure of a bacterial, bifunctional 5,10 methylene-tetrahydrofolate dehydrogenase/cyclohydrolase (1999), Protein Sci., 8, 1342-1349.
[Pomper 1999] Pomper, B.K.; Vorholt, J.A.; Chistoserdova, L.; Lidstrom, M.E.; Thauer, R.K. A methenyl tetrahydromethanopterin cyclohydrolase and a methenyl tetrahydrofolate cyclohydrolase in Methylobacterium extorquens AM1 (1999), Eur. J. Biochem., 261, 475-480.
[Schmidt 2000] Schmidt, A.; Wu, H.; MacKenzie, R.E.; Chen, V.J.; Bewly, J.R.; Ray, J.E.; Toth, J.E; Cygler, M. Structures of three inhibitor complexes provide insight into the reaction mechanism of the human methylenetetrahydrofolate dehydrogenase/cyclohydrolase (2000), Biochemistry, 39, 6325-6335.
[Pawelek 1998] Pawelek, P.D.; MacKenzie, R.E. Methenyltetrahydrofolate cyclohydrolase is rate limiting for the enzymatic conversion of 10-formyltetrahydrofolate to 5,10-methylenetetrahydrofolate in bifunctional dehydrogenase-cyclohydrolase enzymes (1998), Biochemistry, 37, 1109-1115.
[Smith 1980] Smith, G.K.; Mueller, W.T.; Wasserman, G.F.; Taylor, W.D.; Benkovic, S.J. Characterization of the enzyme complex involving the folate-requiring enzymes of de novo purine biosynthesis (1980), Biochemistry, 19, 4313-4321.
[Baggott 2003] Baggott, J.E.; MacKenzie, R.E. 5,10-methenyltetrahydrofolate cyclohydrolase, rat liver and chemically catalysed formation of 5-formyltetrahydrofolate (2003), Biochem. J., 374, 773-778.
[Pawelek 2000] Pawelek, P.D.; Allaire, M.; Cygler, M.; MacKenzie, R.E. Channeling efficiency in the bifunctional methylenetetrahydrofolate dehydrogenase/cyclohydrolase domain: the effects of site-directed mutagenesis of NADP binding residues (2000), Biochim. Biophys. Acta, 1479, 59-68.
[Sundararajan 2002] Sundararajan, S.; MacKenzie, R.E. Residues involved in the mechanism of the bifunctional methylenetetrahydrofolate dehydrogenase-cyclohydrolase: The roles of glutamine 100 and aspartate 125 (2002), J. Biol. Chem., 277, 18703-18709.
[Konrad 2004] Konrad, C.; Mueller, G.A.; Langer, C.; Kuhlenbaeumer, G.; Berger, K.; Nabavi, D.G.; Dziewas, R.; Stoegbauer, F.; Ringelstein, E.B.; Junker, R. Plasma homocysteine, MTHFR C677T, CBS 844ins68bp, and MTHFD1 G1958A polymorphisms in spontaneous cervical artery dissections (2004), J. Neurol., 251, 1242-1248.
[Parle-McDermott 2005] Parle-McDermott, A.; Pangilinan, F.; Mills, J.L.; Signore, C.C.; Molloy, A.M.; Cotter, A.; Conley, M.; Cox, C.; Kirke, P.N.; Scott, J.M.; Brody, L.C. A polymorphism in the MTHFD1 gene increases a mothers risk of having an unexplained second trimester pregnancy loss (2005), Mol. Hum. Reprod., 11, 477-480.
[Kim 2008] Kim, J.H.; Sung, M.W.; Lee, E.H.; Nam, K.H.; Hwang, K.Y. Crystallization and preliminary X-ray diffraction analysis of 5,10-methylenetetrahydrofolate dehydrogenase/cyclohydrolase from Thermoplasma acidophilum DSM 1728 (2008), J. Microbiol. Biotechnol., 18, 283-286.
[Christensen 2009] Christensen, K.E.; Rohlicek, C.V.; Andelfinger, G.U.; Michaud, J.; Bigras, J.L.; Richter, A.; Mackenzie, R.E.; Rozen, R. The MTHFD1 p.Arg653Gln variant alters enzyme function and increases risk for congenital heart defects (2009), Hum. Mutat., 30, 212-220.
[Murta 2009] Murta, S.M.; Vickers, T.J.; Scott, D.A.; Beverley, S.M. Methylene tetrahydrofolate dehydrogenase/cyclohydrolase and the synthesis of 10-CHO-THF are essential in Leishmania major (2009), Mol. Microbiol., 71, 1386-1401.
[Christensen 2008] Christensen, K.E.; Mackenzie, R.E. Mitochondrial methylenetetrahydrofolate dehydrogenase, methenyltetrahydrofolate cyclohydrolase, and formyltetrahydrofolate synthetases (2008), Vitam. Horm., 79, 393-410.
[Pike 2010] Pike, S.T.; Rajendra, R.; Artzt, K.; Appling, D.R. Mitochondrial C1-tetrahydrofolate synthase (MTHFD1L) supports the flow of mitochondrial one-carbon units into the methyl cycle in embryos (2010), J. Biol. Chem., 285, 4612-4620.
[Vickers 2009] Vickers, T.; Murta, S.; Mandell, M.; Beverley, S. The enzymes of the 10-formyl-tetrahydrofolate synthetic pathway are found exclusively in the cytosol of the trypanosomatid parasite Leishmania major (2009), Mol. Biochem. Parasitol., 166, 142-152.
[Kruszyna 2010] Kruszyna, L.; Lianeri, M.; Rydzanicz, M.; Gajecka, M.; Szyfter, K.; Jagodzinski, P.P. Polymorphic variants of folate metabolism genes and the risk of laryngeal cancer (2010), Mol. Biol. Rep., 37, 241-247.
[Lee 2011] Lee, W.H.; Sung, M.W.; Kim, J.H.; Kim, Y.K.; Han, A.; Hwang, K.Y. Crystal structure of bifunctional 5,10-methylenetetrahydrofolate dehydrogenase/cyclohydrolase from Thermoplasma acidophilum (2011), Biochem. Biophys. Res. Commun., 406, 459-463.
[Eadsforth 2012a] Eadsforth, T.C.; Cameron, S.; Hunter, W.N. The crystal structure of Leishmania major N5,N10-methylenetetrahydrofolate dehydrogenase/cyclohydrolase and assessment of a potential drug target (2012), Mol. Biochem. Parasitol., 181, 178-185.
[Buchenau 2004] Buchenau, B.; Thauer, R.K. Tetrahydrofolate-specific enzymes in Methanosarcina barkeri and growth dependence of this methanogenic archaeon on folic acid or p-aminobenzoic acid (2004), Arch. Microbiol., 182, 313-325.
[Shin 2014] Shin, M.; Bryant, J.D.; Momb, J.; Appling, D.R. Mitochondrial MTHFD2L is a dual redox cofactor-specific methylenetetrahydrofolate dehydrogenase/methenyltetrahydrofolate cyclohydrolase expressed in both adult and embryonic tissues (2014), J. Biol. Chem., 289, 15507-15517.
[Eadsforth 2012b] Eadsforth, T.C.; Gardiner, M.; Maluf, F.V.; McElroy, S.; James, D.; Frearson, J.; Gray, D.; Hunter, W.N. Assessment of Pseudomonas aeruginosa N5,N10-methylenetetrahydrofolate dehydrogenase-cyclohydrolase as a potential antibacterial drug target (2012), PLoS ONE, 7, e35973.
[Aluri 2016] Aluri, S.; Sah, S.; Miryala, S.; Varshney, U. Physiological role of FolD (methylenetetrahydrofolate dehydrogenase), FchA (methenyltetrahydrofolate cyclohydrolase) and Fhs (formyltetrahydrofolate synthetase) from Clostridium perfringens in a heterologous model of Escherichia coli (2016), Microbiology, 162, 145-155 .
[Sah 2015] Sah, S.; Varshney, U. Impact of mutating the key residues of a bifunctional 5,10-methylenetetrahydrofolate dehydrogenase-cyclohydrolase from Escherichia coli on its activities (2015), Biochemistry, 54, 3504-3513 .
[Shin 2017] Shin, M.; Momb, J.; Appling, D.R. Human mitochondrial MTHFD2 is a dual redox cofactor-specific methylenetetrahydrofolate dehydrogenase/methenyltetrahydrofolate cyclohydrolase (2017), Cancer Metab., 5, 11 .
[Gustafsson 2017] Gustafsson, R.; Jemth, A.S.; Gustafsson, N.M.; Faernegardh, K.; Loseva, O.; Wiita, E.; Bonagas, N.; Dahllund, L.; Llona-Minguez, S.; Haeggblad, M.; Henriksson, M.; Andersson, Y.; Homan, E.; Helleday, T.; Stenmark, P. Crystal structure of the emerging cancer target MTHFD2 in complex with a substrate-based inhibitor (2017), Cancer Res., 77, 937-948 .
[Hitzel 2018] Hitzel, J.; Lee, E.; Zhang, Y.; Bibli, S.I.; Li, X.; Zukunft, S.; Pflueger, B.; Hu, J.; Schuermann, C.; Vasconez, A.E.; Oo, J.A.; Kratzer, A.; Kumar, S.; Rezende, F.; Josipovic, I.; Thomas, D.; Giral, H.; Schreiber, Y.; Geisslinger, G.; Fork, C.; Yang, X.; Sigala, F.; Romanoski, C.E.; Kroll, J.; Jo, H.; Lan, L.a.n.d. Oxidized phospholipids regulate amino acid metabolism through MTHFD2 to facilitate nucleotide release in endothelial cells (2018), Nat. Commun., 9, 2292 .